Pathway figure: The apricot (Prunus armeniaca L.) genome elucidates Rosaceae evolution and beta-carotenoid synthesis
Paper: The apricot (Prunus armeniaca L.) genome elucidates Rosaceae evolution and beta-carotenoid synthesis. Fengchao Jiang, et al. Hortic Res. 2019;6:128. PMC6861294, F4
Candidate Homo sapiens genes, from OCR of the figure and alias matching: SLC26A4

Caption: The expression levels of genes are shown in a bar chart with different colors corresponding to different stages. A black asterisk indicates a significant change (p ≤ 0.05) between two adjacent stages.
